Organism: Homo sapiens
Source: HGNC, mainclass

Members (4):
1. DDX60, DDX60L, MTREX, SKIC2

Category: Ski2 like RNA helicases